Regulon: ArgR regulon
Organism: Beutenbergia cavernae DSM 12333
Source: RegPrecise 3
Regulator type: Transcription factor
Regulation mode: repressor (activator)
Size: 8 genes in 1 operons
Method: comparative genomics reconstruction; positions are relative to the first gene's start codon
Biological process: Arginine biosynthesis
Effector: Arginine
Regulator family: ArgR
Regulator locus tag: Bcav_2368
Regulog: ArgR - Micrococcineae

Regulated operons:
- argC-argJ-argB-argD-argF-argR-argG-argH. Site: GTGTATGGTTATGCAC at -4 (score 5). Genes: argC (Bcav_2373): N-acetyl-gamma-glutamyl-phosphate reductase (EC 1.2.1.38); argJ (Bcav_2372): Glutamate N-acetyltransferase (EC 2.3.1.35) / N-acetylglutamate synthase (EC 2.3.1.1); argB (Bcav_2371): Acetylglutamate kinase (EC 2.7.2.8); argD (Bcav_2370): Acetylornithine aminotransferase (EC 2.6.1.11) / N-succinyl-L,L-diaminopimelate aminotransferase (EC 2.6.1.17); argF (Bcav_2369): Ornithine carbamoyltransferase (EC 2.1.3.3); argR (Bcav_2368): Arginine metabolism transcriptional regulator ArgR, ArgR family; argG (Bcav_2367): Argininosuccinate synthase (EC 6.3.4.5); argH (Bcav_2366): Argininosuccinate lyase (EC 4.3.2.1).
